Text mining of the figure suggests these Homo sapiens genes: MYD88, MAP3K7, NR2C2, TLR4, CHUK, IKBKB, IKBKG, IKBKE, TBK1, RELA, SYT1, GORASP1, WNK1

Caption: Schematic diagram of CRAE reprogramming macrophage polarization through TLR4-MyD88-TAK1-NF-κB axis. The active ingredient of CRAE caused the activation of TLR4, leading to NF-κB activation, promoted the reprogramming of macrophages, and then induced the apoptosis of myeloma tumor cells.
Paper: Aqueous Extract of Cimicifuga dahurica Reprogramming Macrophage Polarization by Activating TLR4-NF-κB Signaling Pathway. Shushu Qian, et al. J Inflamm Res. 2022;15:1027-1046. PMC8858003, F10
Pathway figure: Aqueous Extract of Cimicifuga dahurica Reprogramming Macrophage Polarization by Activating TLR4-NFKB Signaling Pathway
